Organism: Homo sapiens
Source: OmniPath curated transcription factor targets

Targets, with the resources that list them (1):
- JUN (Jun proto-oncogene, AP-1 transcription factor subunit): CollecTRI, HTRI, HTRIdb; PMID 17704768

Transcription factor: KDM2B (lysine demethylase 2B)
